Possible Homo sapiens genes, matched automatically to the figure's text: NOTCH4, NOTCH2, NOTCH1, NOTCH3, RBPJ

Caption: Notch signaling is initiated by physical ligand receptor interaction, which induces a cleavage at site S2 mediated by ADAM family proteinases followed by a cleavage at S3 within the transmembrane domain mediated by the γ-secretase complex. These proteolytic cleavages allow the Notch intracellular domain (NICD) to translocate into the nucleus. In the nucleus, NICD associates with a transcription factor, RBP-Jκ, and activates transcription from the RBP-Jκ DNA binding site. Among five mammalian Notch ligands, the function of Dll3 remains relatively unclear. Co-A, co-activator; Co-R, co-repressor; MAML, Mastermind-like 1.
Paper: Dll4-Notch Signaling in Macrophage Activation. Toshiaki Nakano, et al. Arterioscler Thromb Vasc Biol. ;36(10):2038-2047. PMC5033717, F1
Pathway figure: Dll4-Notch Signaling in Macrophage Activation
